Suppression of IL-4 production
Key event 1718, AOP-Wiki

Level of organisation: Cellular
Cell type: T cell
Organ: immune system
Component: process interleukin-4 production (GO:0032633), object interleukin-4 (PR:000001391), action decreased
Upstream events: Suppression of STAT5 binding to cytokine gene promoters
Downstream events: Impairment of T-cell dependent antibody response
Taxa (evidence): Homo sapiens (high), Mus musculus (high)
Life stages: All life stages (high)
Sex: Unspecific (high)

Part of:
- Inhibition of JAK3 leading to impairment of T-Cell Dependent Antibody Response (AOP 315, as key event)

How it works:
IL-4 is a mammalian protein found in Homo sapiens. IL-4 is pivotal in shaping the nature of immune responses. Upon activation, naïve peripheral CD4+ T cells begin to synthesize and secrete cytokines. Type 2 helper cells (Th2 cells) produce IL-4, IL-5, IL-6, and IL-13. IL-4 is a 15-kD polypeptide with pleiotropic effects on many cell types. In T cells, binding of IL-4 to its receptor induces proliferation and differentiation into Th2 cells. Th2 cells assist B cells in promoting class switching from IgM to IgG1 and IgE (Choi and Reiser 1998).
STAT5 phosphorylation facilitates the dimerization of STAT5, transport to the nucleus, and gene regulation (Levy and Darnell 2002). DNaseI hypersensitivity sites II (HSⅡ) and III (HSⅢ) in intron 2 have been identified in several regions of the Il4/Il13 locus. STAT5A binding to sites near HSⅡ and HSⅢ could provide a mechanism through which STAT5A mediates IL-4 gene accessibility and participates in the induction of IL-4 production (Zhu, et al. 2003). The CD3 antibody-induced phosphorylation of STAT5 can be downregulated by tofacitinib, suggesting that JAK3 inhibition by tofacitinib can downregulate STAT5-dependent cytokine signaling. Tofacitinib was shown to abrogate anti-CD3-induced STAT5 activation in CD4+ T cells and inhibit IL-4 production from CD4+ T cells (Migita, et al. 2011).

How it is measured or detected:
In one study, CD4+ T cells were stimulated with CD3 monoclonal antibodies in the presence or absence of tofacitinib (CP-690550) for 48 h. Supernatants were collected and the levels of IL-4 production were measured by ELISA (Migita, et al. 2011). In addition, total RNA was extracted after 8 h or 24 h of stimulation, and IL-4 mRNA expression was measured by real-time PCR. (Migita, et al. 2011).
In another study, flow cytometry analysis involving intracellular staining was used to measure cytosolic IL-4 content in stimulated cells (Zhu, et al. 2001). Relative gene expression levels were determined by quantitative RT-PCR using Taqman Gene Expression primer probe sets and ABI PRISM 7700 or 7900 Taqman systems (Applied Biosystems). The comparative threshold cycle method and internal controls (cyclophillin or β-actin) were used to normalize the expression of target gene (IL-4) (Ghoreschi, et al. 2011).
Cytokine content was quantified in appropriately diluted samples in duplicate using ELISA kits to test matched antibody pairs with biotin-horseradish peroxidase-streptavidin detection and 3,3',5,5'-tetramethylbenzidine substrate. ELISA plates were scanned using the UVmax plate reader (Molecular Devices) using SOFT max software (Dumont, et al. 1998).

Taxonomic applicability:
In one study, only 1% of CD4 T cells from STAT5a-/- mice primed with soluble anti-CD3 and anti-CD28 with IL-2 produced IL-4, whereas 10.5% of control C57BL/6 CD4 T cells produced IL-4 (Cote-Sierra, et al. 2004).
Cells from STAT5A-deficient mice or cells treated with phospho-STAT5 peptide are defective in Th2 differentiation. STAT5A single-deficient mice showed impaired Th2 differentiation. Reconstituting STAT5A by retroviral infection restored the capacity of cells to induce IL-4 (Kagami, et al. 2001).
IL-2 directly activates STAT5A and STAT5B. T cells from mice deficient in either STAT5A or STAT5B did not show a dramatic change in T cell proliferation, but cells from mice in which both had been knocked out proliferated poorly in response to IL-4 (Moriggl, et al. 1999).

References:
Choi P, Reiser H. 1998. IL-4: role in disease and regulation of production. Clin Exp Immunol 113:317-319. DOI: 10.1046/j.1365-2249.1998.00690.x.
Cote-Sierra J, Foucras G, Guo L, Chiodetti L, Young HA, Hu-Li J, Zhu J, Paul WE. 2004. Interleukin 2 plays a central role in Th2 differentiation. Proc Natl Acad Sci U S A 101:3880-3885. DOI: 10.1073/pnas.0400339101.
Dumont FJ, Staruch MJ, Fischer P, DaSilva C, Camacho R. 1998. Inhibition of T cell activation by pharmacologic disruption of the MEK1/ERK MAP kinase or calcineurin signaling pathways results in differential modulation of cytokine production. J Immunol 160:2579-2589.
Ghoreschi K, Jesson MI, Li X, Lee JL, Ghosh S, Alsup JW, Warner JD, Tanaka M, Steward-Tharp SM, Gadina M, Thomas CJ, Minnerly JC, Storer CE, LaBranche TP, Radi ZA, Dowty ME, Head RD, Meyer DM, Kishore N, O'Shea JJ. 2011. Modulation of innate and adaptive immune responses by tofacitinib (CP-690,550). J Immunol 186:4234-4243. DOI: 10.4049/jimmunol.1003668.
Kagami S, Nakajima H, Suto A, Hirose K, Suzuki K, Morita S, Kato I, Saito Y, Kitamura T, Iwamoto I. 2001. Stat5a regulates T helper cell differentiation by several distinct mechanisms. Blood 97:2358-2365. DOI: 10.1182/blood.v97.8.2358.
Levy DE, Darnell JE, Jr. 2002. Stats: transcriptional control and biological impact. Nat Rev Mol Cell Biol 3:651-662. DOI: 10.1038/nrm909.
Migita K, Miyashita T, Izumi Y, Koga T, Komori A, Maeda Y, Jiuchi Y, Aiba Y, Yamasaki S, Kawakami A, Nakamura M, Ishibashi H. 2011. Inhibitory effects of the JAK inhibitor CP690,550 on human CD4(+) T lymphocyte cytokine production. BMC Immunol 12:51. DOI: 10.1186/1471-2172-12-51.
Moriggl R, Topham DJ, Teglund S, Sexl V, McKay C, Wang D, Hoffmeyer A, van Deursen J, Sangster MY, Bunting KD, Grosveld GC, Ihle JN. 1999. Stat5 is required for IL-2-induced cell cycle progression of peripheral T cells. Immunity 10:249-259.
Zhu J, Cote-Sierra J, Guo L, Paul WE. 2003. Stat5 activation plays a critical role in Th2 differentiation. Immunity 19:739-748. DOI: 10.1016/s1074-7613(03)00292-9.
Zhu J, Guo L, Watson CJ, Hu-Li J, Paul WE. 2001. Stat6 is necessary and sufficient for IL-4's role in Th2 differentiation and cell expansion. J Immunol 166:7276-7281. DOI: 10.4049/jimmunol.166.12.7276.